AMP biosynthesis via salvage pathway in Xylella fastidiosa (strain M12)

Class: Purine metabolism

Sub-pathway: AMP from ADP
Step 1 of 1: Adenylate kinase, gene adk (Xfasm12_0240), UniProt B0U1U0, EC 2.7.4.3
  AMP + ATP = 2 ADP [RHEA:12973]
  Location: Cytoplasm
  Function: Catalyzes the reversible transfer of the terminal phosphate group between ATP and AMP. Plays an important role in cellular energy homeostasis and in adenine nucleotide metabolism.
  Evidence for the pathway: by sequence model
